dihydrexidine
Homo sapiens, Comparative Toxicogenomics Database, MeSH C061532

Interactions in context:
- COMT protein results in increased methylation of dihydrexidine (PMID 11160877)
- dihydrexidine binds to and results in increased activity of DRD1 protein (PMID 15985612)
- SCH 23390 inhibits the reaction [dihydrexidine results in increased activity of DRD1 protein] (PMID 15985612)
